Complex: KRAS-PIK3CA cellular-homeostasis regulatory complex
Organism: Homo sapiens
Complex Portal accession: CPX-26694
Also called: RASK2-PIK3CA complex; KRAS2-PIK3CA complex; KRAS-PI3KA complex
Assembly: Heterodimer

Phosphatidylinositol 3-kinase (PI3K) activation complex which acts as a molecular switch maintaining cellular homeostasis by coordinating a broad range of essential processes, including glucose absorption, anabolic metabolism, cell growth, and survival. Once active, PIK3CA phosphorylates its substrate, PIP2 (ChEBI:18348), to generate PIP3 (ChEBI:16618), which in turn activates downstream signalling, including the AKT-mTOR pathway. This promotes cell survival by inhibiting pro-apoptotic factors, stimulate cell growth and proliferation through mTORC1 activation, and regulates metabolism by enhancing glucose uptake and glycolysis. Mutations in KRAS and PIK3CA are implicated in various cancers. Notably, in endometrial carcinogenesis, KRAS and PIK3CA mutations are mutually exclusive and inversely correlated, suggesting that alterations in either gene may play equivalent roles in tumour development.

Properties: In its basal state, PIK3CA exists as an autoinhibited heterodimer composed of a p85-alpha regulatory subunit and a p110-alpha catalytic subunit, in which p85-alpha suppresses the catalytic activity of p110-alpha. KRAS engages p110-alpha, recruiting PIK3CA to the plasma membrane and relieving its autoinhibition.

Gene Ontology: positive regulation of TOR signaling (GO:0032008); protein kinase activator activity (GO:0030295); negative regulation of programmed cell death (GO:0043069)

Components:
KRAS (GTPase KRas, UniProt P01116), 1 copy
PIK3CA processed chain (Phosphatidylinositol 4,5-bisphosphate 3-kinase catalytic subunit alpha isoform, UniProt P42336-PRO_0000088785), 1 copy

Disease: Colorectal cancer [MIM:114500]: A complex disease characterized by malignant lesions arising from the inner wall of the large intestine (the colon) and the rectum. Genetic alterations are often associated with progression from premalignant lesion (adenoma) to invasive adenocarcinoma. Risk factors for cancer of the colon and rectum include colon polyps, long-standing ulcerative colitis, and genetic family history.
EC: 2.7.1.137, 2.7.1.153, 2.7.11.1
Rhea reactions: RHEA:17989, RHEA:43396, RHEA:55632, RHEA:12709, RHEA:21292
PDB structures: 9CMV
Evidence: physical interaction evidence used in manual assertion (ECO:0000353); wwpdb:9C15
References: PMID 40705882, PMID 39788953, PMID 18221484, PMID 36046843